JNK pathways in mammals and drosophila
Drosophila hep pathway mediates Lrrk2-induced neurodegeneration. Dejun Yang, et al. Biochem Cell Biol. 2018 Aug;96(4):441-449. PMC6441734, F6

MAPK pathway is important signaling pathway that is activated in response to various stress stimuli. The activation of JNK signaling pathway is associated with the induction of apoptosis and neurodegeneration in PD pathogenesis in mammals and in drosophila. The PD-linked mutant G2019S variant works as an MAPKKK and activates its substrate hep in drosophila. The activated hep starts activation of hep/d-JNK/d-jun signaling pathway and induces the neurodegeneration in drosophila with Lrrk2/ G2019S mutation.

Text mining of the figure suggests these Homo sapiens genes: LRRK2, ATF2, ME1
